isopentenyl-diphosphate Delta-isomerase
KEGG ortholog K01823
Symbol: idi, IDI
EC: 5.3.3.2

Reactions catalysed:
* Isopentenyl diphosphate <=> Dimethylallyl diphosphate (R01123)

Pathways:
* Terpenoid backbone biosynthesis (map00900)
* Metabolic pathways (map01100)
* Biosynthesis of secondary metabolites (map01110)

Modules:
* C5 isoprenoid biosynthesis, mevalonate pathway (M00095)
* C5 isoprenoid biosynthesis, non-mevalonate pathway (M00096)
* C10-C20 isoprenoid biosynthesis, bacteria (M00364)
* C10-C20 isoprenoid biosynthesis, archaea (M00365)
* C10-C20 isoprenoid biosynthesis, plants (M00366)
* C10-C20 isoprenoid biosynthesis, non-plant eukaryotes (M00367)
* C5 isoprenoid biosynthesis, mevalonate pathway, archaea (M00849)

Functional classification:
* Enzymes > 5. Isomerases > 5.3  Intramolecular oxidoreductases > 5.3.3  Transposing C=C bonds > 5.3.3.2  isopentenyl-diphosphate Delta-isomerase

Genes in model organisms:
* Homo sapiens (human): IDI1, IDI2
* Mus musculus (house mouse): Idi1, Idi2
* Drosophila melanogaster (fruit fly): Idi
* Caenorhabditis elegans (nematode): idi-1
* Saccharomyces cerevisiae (budding yeast): IDI1
* Arabidopsis thaliana (thale cress): IPP2, IPP1
* Escherichia coli K-12 MG1655: idi
* Bacillus subtilis subsp. subtilis 168: fni
* Rattus norvegicus (rat): 102550988, 102551575, Idi2-ps1, 120097764, 134482631, 134482632, 134482634, 134482635, 134482779, 134482866, 134484812, 291276, Idi2l2, Idi2, Idi2l3, Idi1
* Danio rerio (zebrafish): idi1
* Schizosaccharomyces pombe (fission yeast): idi1
* Oryza sativa japonica (Japanese rice): 4338791, 4343523
* Mycobacterium tuberculosis H37Rv: idi
* Synechocystis sp. PCC 6803: sll1556

Cross-references:
* COG: COG1304 COG1443
* GO: 0004452

References:
* Kaneda K et al. An unusual isopentenyl diphosphate isomerase found in the mevalonate pathway gene cluster from Streptomyces sp. strain CL190. Proc Natl Acad Sci U S A 98:932-7 (2001) doi:10.1073/pnas.020472198
